MNXR157181: Exchange of TrpMetArg

Reaction: Trp-Met-Arg (MNXM744942) [side 1] = Trp-Met-Arg (MNXM744942) [side 2]
Mass and charge balanced. Transport between compartments.
Compounds:
- Trp-Met-Arg (MNXM744942; chebi:164773), C22H33N7O4S, charge 0, SMILES CSCC[C@H](NC(=O)[C@@H](N)CC1=CNC2=C1C=CC=C2)C(=O)N[C@@H](CCCN=C(N)N)C(=O)O

The same reaction in each source database:
- BiGG EX_trpmetarg_e (Exchange of TrpMetArg): Tryptophanyl-Methionyl-Arginine [model boundary] = Tryptophanyl-Methionyl-Arginine [extracellular]
